MexK probable RND efflux transporter (mexK, PA3676)

Organism: Pseudomonas aeruginosa PAO1
Location: Cytoplasmic Membrane
General function: transport, response to antibiotic
Specific function: transporter activity